Kinetic measurements of one enzymatic reaction
Helianthus tuberosus: trans-cinnamate 4-monooxygenase (EC 1.14.14.91), CYP73A1 (Q04468). Source: Design of fluorescent substrates and potent inhibitors of CYP73As, P450s that catalyze 4-hydroxylation of cinnamic acid in higher plants (PMID 9398253).
  - forward direction; tissue tuber

Reaction: CYP73A1 + Indole-2-carboxylic acid <-> Enzyme-inhibitor complex (SABIO-RK)